Caption: A hypothetical mechanism to explain how NO facilitates penile reflexes and copulation in male rats by increasing dopamine release in the medial preoptic area induced by glutamic acid released from glutamatergic synapses of neurons originating in the amygdala and in the bed nucleus of the stria terminalis activated by sexual stimuli (e.g., those produced by a sexually receptive female rat) and controlling dopamine release from incertohypothalamic dopaminergic neurons. Briefly, NO—once formed by yet unidentified neurons/cells in the medial preoptic area—is released in the extracellular space and acts as a retrograde intercellular messenger on (i) dopaminergic synapses to potentiate dopamine release and facilitate copulation, and (ii) glutamatergic synapses to sustain glutamic acid release facilitating dopamine release, by activating a NO-cGMP signaling pathway. NO may also facilitate dopamine release from dopaminergic synapses by inhibiting the dopamine transporter (DAT), thus allowing dopamine to persist in the extracellular space and act for longer times on its receptors. (+) = activation; (-) = inhibition; (???) = unknown neurotransmitters. Details are found in [,,,,,,,,,,,,,,].
Paper: Erectile Function and Sexual Behavior: A Review of the Role of Nitric Oxide in the Central Nervous System. Maria Rosaria Melis, et al. Biomolecules. 2021 Dec;11(12):1866. PMC8699072, F5
Pathway figure: Erectile Function and Sexual Behavior: A Review of the Role of Nitric Oxide in the Central Nervous System
